Complex: NUP214-ABL1(fusion kinase)-STAT1 complex
Species: Homo sapiens
Database: CORUM
Description: The oncogenic NUP214-ABL1 fusion kinase is a constitutively active protein tyrosine kinase that is found in 6% of patients with T-cell acute lymphoblastic leukemia and that promotes proliferation and survival of T-lymphoblasts. The kinase activation of NUP214-ABL1 depends on its localization at the nuclear pore complex. STAT1 was identified as a member of NUP214-ABL1 protein complexes. Endogenous NUP214 is known to import STAT1 in the nucleus under normal, steady state conditions (PMID: 23872305). The constitutively active NUP214-ABL1 fusion kinase consists of the N-terminal region of the nuclear pore complex protein NUP214 and of the same C-terminal part of ABL1 as in BCR-ABL1. At the time of annotation no unambiguous Uniprot ID could be found for the fusion protein. Both Uniprot IDs, ABL1 and NUP214, were therefore used for annotation of the complexes.
Functions: protein tyrosine kinase activity; nucleus; nuclear pore; T cell proliferation; protein tyrosine kinase binding
Disease: The NUP214-ABL1 fusion protein is involved in T-cell acute lymphoblastic leukemia (T-ALL) (PMID: 23872305).
Drugs: The oncogenic NUP214-ABL1 fusion kinase is sensitive to imatinib and proliferation of cell lines expressing NUP214-ABL1 is inhibited by imatinib. The multi-kinase inhibitors dasatinib and bosutinib inhibit both ABL and SRC kinases and are used for the treatment of imatinib-resistant and -sensitive BCR-ABL-positive malignancies. NUP214-ABL1 activity is inhibited by dasatinib in in vitro kinase assays, proliferation of NUP214-ABL1-positive cells is inhibited by dasatinib and dasatinib inhibits NUP214-ABL1-positive leukemogenesis in mouse xenografts and primary NUP214-ABL1-positive T-ALL lymphoblasts (PMID: 23872305).
Cell line: ALL-SIL cell line
Purification: Identification by mass spectrometry
Reference: PMID 23872305

Subunits (3):
- ABL1 (ABL proto-oncogene 1, non-receptor tyrosine kinase): Tyrosine-protein kinase ABL1
- STAT1 (signal transducer and activator of transcription 1): Signal transducer and activator of transcription 1-alpha/beta
- NUP214 (nucleoporin 214): Nuclear pore complex protein Nup214
